Curated chemical-gene interactions, Comparative Toxicogenomics Database
Organism: Caenorhabditis elegans

The compound results in increased expression of protein:
- gst-4 (PMID 28915354)

Interactions in context:
- BUS-5 protein affects the susceptibility to the compound (PMID 33159585)

Effects on cell and tissue processes:
- [BUS-5 protein affects cellular response to chemical stimulus] which affects the susceptibility to the compound, in Body Regions (PMID 33159585)
- BUS-5 protein affects the reaction [the compound results in decreased multicellular organismal reproductive process] (PMID 33159585)
- the compound results in decreased multicellular organismal reproductive process (PMID 33159585)
- the compound results in increased positive regulation of protein import into nucleus, in Body Regions (PMID 28915354)
- [the compound results in increased positive regulation of protein import into nucleus] which affects the localization of SKN-1 protein, in Body Regions (PMID 28915354)
- BUS-5 protein affects the reaction [the compound results in decreased reproduction] (PMID 33159585)
- the compound results in decreased reproduction (PMID 33159585)

Compound: Oils, Volatile (MeSH D009822)
